Molecular and Genetic Interactions between CCN2 and CCN3 behind Their Yin–Yang Collaboration
Molecular and Genetic Interactions between CCN2 and CCN3 behind Their Yin–Yang Collaboration. Satoshi Kubota, et al. Int J Mol Sci. 2022 Jun;23(11):5887. PMC9180607, F5

Metabolic yin–yang regulation of CCN2 and CCN3 during fibrotic disorder development. TGF-β signal stimulates CCN2 both directly through specific transcription factors, including Smad3, TGF-β activated kinase 1 (TAK1), specificity protein (SP) 1/SP3 and mitogen-activated protein kinase (MAPK) -extracellular signal regulated kinase (ERK) kinase (MEK), and indirectly through the activation of glycolysis by accumulating hexokinase (HK)-2, which is mediated by yes-associated protein (YAP) 1. Glycolysis activation by TGF-β through HK-2 contrarily represses RFX1 expression, resulting in the repression of antifibrotic CCN3 production. Smad-independent negative regulation of CCN3 by TGF-β observed in nucleus pulposus cells could occur through this metabolic pathway. Finally, CCN2 protein promotes fibrosis in collaboration with TGF-β.

Text mining of the figure suggests these Homo sapiens genes: SP3, SP1, SMAD3, HK2, YAP1, RFX1, CCN2, CCN3
Text mining of the figure suggests these Mus musculus genes: Sp3, Sp1, Smad3, Hk2, Yap1, Rfx1, Ccn2, Ccn3
